# 7,8-Diaminononanoate
KEGG compound C01037
Also called: 7,8-Diaminopelargonic acid; DAPA; 7,8-Diaminononanoic acid

[Properties]
- Formula: C9H20N2O2
- Exact mass: 188.1525
- Mol weight: 188.27

[Reactions]
- ATP + 7,8-Diaminononanoate + CO2 <=> ADP + Orthophosphate + Dethiobiotin (R03182, EC 6.3.3.3)
- S-Adenosyl-L-methionine + 8-Amino-7-oxononanoate <=> S-Adenosyl-4-methylthio-2-oxobutanoate + 7,8-Diaminononanoate (R03231, EC 2.6.1.62)
- L-Lysine + 8-Amino-7-oxononanoate <=> L-2-Aminoadipate 6-semialdehyde + 7,8-Diaminononanoate (R10699, EC 2.6.1.105)
- 7,8-Diaminononanoate + CO2 <=> 8-Amino-7-(carboxyamino)nonanoate (R12933, EC 6.3.3.3)
- Spermidine + 8-Amino-7-oxononanoate <=> N-(3-Aminopropyl)-4-aminobutanal + 7,8-Diaminononanoate (R13517, EC 2.6.1.127)

[Pathways]
- Biotin metabolism (map00780)
- Metabolic pathways (map01100)
- Biosynthesis of cofactors (map01240)

[Modules]
- Biotin biosynthesis, pimeloyl-ACP/CoA => biotin (M00123)
- Biotin biosynthesis, BioI pathway, long-chain-acyl-ACP => pimeloyl-ACP => biotin (M00573)
- Biotin biosynthesis, BioW pathway, pimelate => pimeloyl-CoA => biotin (M00577)

[Classification]
- Lipids > FA  Fatty acyls > FA01 Fatty Acids and Conjugates > FA0110 Amino fatty acids

[Cross-references]
- PubChem: 4280
- ChEBI: 17830 2247
- LIPIDMAPS: LMFA01100062
- NIKKAJI: J511.020C
